Ganglioside GM2

SwissLipids class SLM:000117125.
Parent class: Ganglioside
Formula: C35H56N3O26R2
SMILES: CC(=O)N[C@@H]1[C@@H](O)C[C@@](O[C@@H]2[C@@H](O)[C@H](O[C@H]3[C@H](O)[C@@H](O)[C@H](OC[C@H](NC([*])=O)[C@H](O)[*])O[C@@H]3CO)O[C@H](CO)[C@@H]2O[C@@H]2O[C@H](CO)[C@H](O)[C@H](O)[C@H]2NC(C)=O)(O[C@H]1[C@H](O)[C@H](O)CO)C([O-])=O
ChEBI: CHEBI:79218
Subclasses: Ganglioside GM2 (d18:1(4E)); Ganglioside GM2(d18:0); Ganglioside GM2(t18:0); Ganglioside GM2(d20:0); Ganglioside GM2(d20:1(4E))
PMIDs: 10502288, 15502825, 15847605, 1601877, 7487055, 7890749, 7980468, 8123671, 8672428, 9694901

α-N-acetylneuraminyl-(2→3)-β-D-galactosyl-(1→4)-β-D-glucosyl-(1↔1)-ceramide + UDP-N-acetyl-alpha-D-galactosamine => Ganglioside GM2 + H+ + UDP (RHEA:43269), catalysed by B4galnt1 (Rattus norvegicus), B4GALNT1 (Homo sapiens)
Ganglioside GM2 + H2O => N-acetyl-beta-D-galactosaminyl-(1->4)-beta-D-galactosyl-(1->4)-beta-D-glucosyl-(11')-ceramide + N-acetylneuraminate (RHEA:48173), catalysed by NEU4 (Homo sapiens)
UDP-alpha-D-galactose + Ganglioside GM2 => UDP + β-D-galactosyl-(1→3)-β-D-galactosaminyl-(1→4)-[ α-N-acetylneuraminosyl-(2→3)]-β-D-galactosyl-(1→4)-β-D-glucosyl-(1↔1ʼ)-ceramide + H+ (RHEA:48281), catalysed by B3galt4 (Mus musculus)
H2O + Ganglioside GM2 => N-acetyl-beta-D-galactosamine + α-N-acetylneuraminyl-(2→3)-β-D-galactosyl-(1→4)-β-D-glucosyl-(1↔1)-ceramide (RHEA:47969), catalysed by HEXA-HEXB (Homo sapiens)
Proteins acting on it or on its members in Rattus norvegicus (Rat): B4galnt1 (Beta-1,4 N-acetylgalactosaminyltransferase 1)
Proteins acting on it or on its members in Homo sapiens (Human): NEU4 (Sialidase-4), B4GALNT1 (Beta-1,4 N-acetylgalactosaminyltransferase 1), HEXA (Beta-hexosaminidase subunit alpha)
Proteins acting on it or on its members in Mus musculus (Mouse): B3galt4 (Beta-1,3-galactosyltransferase 4)